Fructose and mannose metabolism in an unnamed organism
Subsystem of iKS1317 (BioModels BIOMD0000001087), a genome-scale metabolic model of an unnamed organism. It holds 14 reactions and 13 genes.
The model assigns no subsystems; reactions are grouped by the KEGG pathway of their KEGG reaction, so a group may be only a fragment of its pathway.

reaction | equation | compartment | EC | gene rule | PMID
hexokinase (D-mannose:ATP) | ATP + D-Mannose => ADP + H+ + D-Mannose 6-phosphate | cytoplasm | 2.7.1.7 | - | -
phosphomannomutase | D-Mannose 1-phosphate <=> D-Mannose 6-phosphate | cytoplasm | 5.4.2.8 | manB [SCO3028] or SCK13.08c [SCO4916] or SC1A8A.08c [SCO1388] | -
mannitol 2-dehydrogenase | D-Mannitol + NAD+ => D-Fructose + H+ + NADH | cytoplasm | 1.1.1.67 | - | -
D-fructose 1-phosphotransferase | ATP + D-Fructose => ADP + D-Fructose 1-phosphate + H+ | cytoplasm | 2.7.1.3 | - | -
D-Fructose 1-phosphate D-glyceraldehyde-3-phosphate-lyase | D-Fructose 1-phosphate <=> Dihydroxyacetone phosphate + D-Glyceraldehyde | cytoplasm | 4.1.2.13 | SCO3649 or agaY [SCO5852] | -
Rhamnulose-1-phosphate aldolase | L-Rhamnulose 1-phosphate <=> Dihydroxyacetone phosphate + L-Lactaldehyde | cytoplasm | 4.1.2.19 | - | -
triose-phosphate isomerase | Dihydroxyacetone phosphate <=> Glyceraldehyde 3-phosphate | cytoplasm | 5.3.1.1 | SCF55.02c [SCO0578] or tpiA [SCO1945] | -
beta-D-fructose-1,6-bisphosphate D-glyceraldehyde-3-phosphate-lyase (glycerone-phosphate-forming) | beta-D-Fructose 1,6-bisphosphate <=> Dihydroxyacetone phosphate + Glyceraldehyde 3-phosphate | cytoplasm | 4.1.2.13 | SCO3649 or agaY [SCO5852] | -
L-rhamnose isomerase | L-Rhamnose <=> L-Rhamnulose | cytoplasm | 5.3.1.14 | SCF43A.02 [SCO0812] | -
rhamnulokinase | ATP + L-Rhamnulose => ADP + H+ + L-Rhamnulose 1-phosphate | cytoplasm | 2.7.1.5 | SCF43A.04 [SCO0814] | -
beta-D-Fructose 1,6-bisphosphate 1-phosphohydrolase | beta-D-Fructose 1,6-bisphosphate + H2O <=> beta-D-Fructose 6-phosphate + Phosphate | cytoplasm | 3.1.3.11 | glpX [SCO5047] | -
GDP-mannose phyrophosphatase | GDP-D-mannose + H2O => GMP + 2 H+ + D-Mannose 1-phosphate | cytoplasm | 3.6.1.21 | SCF85.08c [SCO0280] | -
mannose-1-phosphate guanylyltransferase | GTP + H+ + D-Mannose 1-phosphate => GDP-D-mannose + Diphosphate | cytoplasm | 2.7.7.13 | SC1A8A.08c [SCO1388] or SCE34.20c [SCO3039] | -
GDP-mannose 4,6-dehydratase | GDP-D-mannose => GDP-4-dehydro-6-deoxy-D-mannose + H2O | cytoplasm | 4.2.1.47 | SCO3137 | -